Complex: 9-1-1-RHINO complex
Species: Homo sapiens
Database: CORUM
Synonyms: RHINO-Rad9-Hus1-Rad1 complex
Functions: DNA damage checkpoint signaling; chromatin; nucleus; DNA repair
Cell line: HEK293 Flp-In T-REx cells; transfected Sf21 cells
Purification: anti tag coimmunoprecipitation
Reference: PMID 25602520

Subunits (4):
- HUS1 (HUS1 checkpoint clamp component): Checkpoint protein HUS1; 1 copies
- RAD1 (RAD1 checkpoint DNA exonuclease): Cell cycle checkpoint protein RAD1; 1 copies
- RAD9A (RAD9 checkpoint clamp component A): Cell cycle checkpoint control protein RAD9A; 1 copies
- RHNO1 (RAD9-HUS1-RAD1 interacting nuclear orphan 1): RAD9, HUS1, RAD1-interacting nuclear orphan protein 1; 1 copies
